Reaction: 4 H(+) + CoA + vaccenic acid = Vaccenyl coenzyme A + H2O
Mass and charge balanced.
Compounds:
- H(+) (MNXM1; mnx:PROTON), H, charge 1, SMILES [H+]
- CoA (MNXM727276; chebi:57287), C21H32N7O16P3S, charge -4, SMILES CC(C)(COP(=O)([O-])OP(=O)([O-])OC[C@H]1O[C@@H](N2C=NC3=C2N=CN=C3N)[C@H](O)[C@@H]1OP(=O)([O-])[O-])[C@@H](O)C(=O)NCCC(=O)NCCS
- vaccenic acid (MNXM739463; chebi:36023), C18H34O2, charge 0, SMILES CCCCCCC=CCCCCCCCCCC(=O)O
- Vaccenyl coenzyme A (MNXM4868; biggM:vacccoa), C39H68N7O17P3S, charge 0, SMILES CCCCCC/C=C\CCCCCCCCCC(=O)SCCN=C(O)CCN=C(O)C(O)C(C)(C)COP(=O)(O)OP(=O)(O)OC[C@H]1O[C@@H](N2C=NC3=C(N)N=CN=C32)[C@H](O)[C@@H]1OP(=O)(O)O
- H2O (WATER; mnx:WATER), H2O, charge 0, SMILES [H]O[H]

The same reaction in each source database:
- BiGG: Coenzyme A + H+ + Vaccenic acid = H2O H2O + Vaccenyl coenzyme A

Names: Palmitoyl Coenzyme A Hydrolase

Source identifiers: BiGG HMR_0260
MetaNetX MNXR158282
